MIPS3, myo-inositol-1-phosphate synthase (Arabidopsis thaliana)

Lipid-related gene in the LIPID MAPS Proteome Database (LMP010988). Gene ID 830881. UniProt Q9LX12.

Synonyms: ATMIPS3; MIPS3; myo-inositol-1-phosphate synthase 3; MYO-INOSITOL-1-PHOSTPATE SYNTHASE 3; T31P16.160; T31P16_160
Alternate names: myo-inositol-1-phosphate synthase
EC Number: 5.5.1.4
Biophysicochemical Properties: Kinetic parameters: KM=0.31 mM for D-glucose 6-phosphate {ECO:0000269 PubMed:20215587}; KM=0.13 uM for NAD(+) {ECO:0000269 PubMed:20215587}; Note=kcat is 5.2 min(-1) for D-glucose 6-phosphate. kcat is 4.8 min(-1) for NAD(+).;
Catalytic Activity: D-glucose 6-phosphate = 1D-myo-inositol 3- phosphate. {ECO:0000269 PubMed:20215587}.
Cofactor: Name=NAD(+); Xref=ChEBI:CHEBI:57540;
Disruption Phenotype: Lethal when homozygous. {ECO:0000269 PubMed:19812700}.
Function: Involved in myo-inositol synthesis. {ECO:0000269 PubMed:20215587}.
Pathway: Polyol metabolism; myo-inositol biosynthesis; myo- inositol from D-glucose 6-phosphate: step 1/2.
Similarity: Belongs to the myo-inositol 1-phosphate synthase family. {ECO:0000305}.
Subcellular Location: Cytoplasm {ECO:0000269 PubMed:18603618, ECO:0000269 PubMed:20215587}.
Tissue Specificity: Expressed in siliques, leaves, roots, seed endosperm, but not in embryos. Highest expression in roots. Confined to vascular tissue and hydathodes of leaves. {ECO:0000269 PubMed:18603618, ECO:0000269 PubMed:20215587}.
KEGG pathways: Biosynthesis of secondary metabolites; Inositol phosphate metabolism; Metabolic pathways
Reactome pathways: Synthesis of IP2, IP, and Ins in the cytosol
GO function: inositol-3-phosphate synthase activity (IGI)
GO process: embryo development ending in seed dormancy (IGI); inositol biosynthetic process (IEA); phospholipid biosynthetic process (IEA)
GO component: cytoplasm (IDA)
Domains: Myo-inositol-1-phosphate synthase; Myo-inositol-1-phosphate synthase, GAPDH-like; NAD(P)-binding domain